One subsystem of Casini2022 - Methanothermobacter marburgensis Marburg (BioModels MODEL2211290003), a genome-scale metabolic model of Methanothermobacter marburgensis str. Marburg: 16 reactions and 13 genes.

1. GlmS: Glutamine-fructose-6-phosphate transaminase, EC 2.6.1.16
   D-Fructose 6-phosphate + L-Glutamine <-> D-Glucosamine 6-phosphate + L-Glutamate  (cytosol)
   Genes: ISG34_03095

2. GlmM: Phosphoglucosamine mutase, EC 5.4.2.10
   D-Glucosamine 6-phosphate <-> D-Glucosamine 1-phosphate  (cytosol)
   Genes: ISG34_00870 or ISG34_01670

3. GlmU: Glucosamine-1-phosphate N-acetyltransferase (bifunctional), EC 2.3.1.157
   Acetyl-CoA + D-Glucosamine 1-phosphate <-> N-Acetyl-D-glucosamine 1-phosphate + Coenzyme A, CoA-SH + Intracellular proton, H+_c  (cytosol)
   Genes: ISG34_01675

4. GlmU: UDP-N-acetylglucosamine diphosphorylase (bifunctional), EC 2.7.7.23
   N-Acetyl-D-glucosamine 1-phosphate + UTP, Uridine 5'-triphosphate, Uridine triphosphate <-> Diphosphate + UDP-N-acetyl-D-glucosamine, UDP-GlcNAc  (cytosol)
   Genes: ISG34_01675

5. WecB: UDP-N-acetylglucosamine 2-epimerase (non hydrolysing), EC 5.1.3.14
   UDP-N-acetyl-D-glucosamine, UDP-GlcNAc <-> UDP-N-acetyl-D-mannosamine  (cytosol)
   Genes: ISG34_06070

6. WecC: UDP-N-acetyl-D-mannosamine oxidoreductase, EC 1.1.1.336
   water + 2 NAD+ + UDP-N-acetyl-D-mannosamine <-> 3 Intracellular proton, H+_c + 2 NADH + UDP-N-acetyl-D-mannosaminouronate  (cytosol)
   Genes: ISG34_06065

7. N-acetylaltrosaminuronic acid synthesis  (just intermediate)
   N-Acetyl-D-galactosamine + 2 NAD+ + water <-> N-acetylaltrosaminuronic acid + 2 NADH + 3 Intracellular proton, H+_c  (cytosol)

8. UDP N acetylglucosamine 4 epimerase, EC 5.1.3.7
   UDP-N-acetyl-D-glucosamine, UDP-GlcNAc <-> UDP-N-acetyl-D-galactosamine  (cytosol)
   Genes: ISG34_03875 or ISG34_05000

9. N-ACETYL-D-acetylgalactosamine synthesis (epimerase and hydrolysis)
   UDP-N-acetyl-D-galactosamine + water <-> N-Acetyl-D-galactosamine + UDP, Uridine 5'-diphosphate  (cytosol)
   Genes: ISG34_06070

10. OtsA: Alpha,alpha-trehalose-phosphate synthase (UDP-forming), EC 2.4.1.15
   D-Glucose 6-phosphate, D-glucopyranose 6-phosphate + UDPG, UDP-glucose, UDP-D-glucose <-> Alpha,alpha'-Trehalose 6-phosphate + UDP, Uridine 5'-diphosphate  (cytosol)
   Genes: ISG34_01665

11. OtsB: Trehalose-phosphatase, EC 3.1.3.12
   water + Alpha,alpha'-Trehalose 6-phosphate <-> Phosphate + alpha,alpha-Trehalose, Trehalose, TRHL  (cytosol)
   Genes: ISG34_01680

12. ManC: Mannose-6-phosphate isomerase, EC 5.3.1.8
   D-Fructose 6-phosphate <-> D-Mannose 6-phosphate  (cytosol)
   Genes: ISG34_05140

13. ManB: Phosphomannomutase, EC 5.4.2.8
   D-Mannose 6-phosphate <-> D-Mannose 1-phosphate, alpha-D-Mannose 1-phosphate, Mannose 1-phosphate  (cytosol)
   Genes: ISG34_00840

14. Mannose-1-phosphate guanylyltransferase (GDP), EC 2.7.7.22
   Guanosine 5'-diphosphate + D-Mannose 1-phosphate, alpha-D-Mannose 1-phosphate, Mannose 1-phosphate -> GDP-mannose, GDP-D-mannose, GDP-alpha-D-mannose + Phosphate  (cytosol)
   Genes: ISG34_01675 and ISG34_01675

15. GDP-D-mannose dehydratase, EC 4.2.1.47
   GDP-mannose, GDP-D-mannose, GDP-alpha-D-mannose <-> GDP-4-dehydro-6-deoxy-D-mannose, GDP-4-dehydro-D-rhamnose, GDP-4-dehydro-6-deoxy-D-talose + water  (cytosol)
   Genes: ISG34_01800

16. Mannose 1 phosphate guanylyltransferase (GTP), EC 2.7.7.13
   Guanosine 5'-triphosphate + D-Mannose 1-phosphate, alpha-D-Mannose 1-phosphate, Mannose 1-phosphate -> GDP-mannose, GDP-D-mannose, GDP-alpha-D-mannose + Diphosphate  (cytosol)
   Genes: ISG34_01675 and ISG34_01675

Subsystem: Sugar Biosynthesis